MNXR131488: alcohol dehydrogenase

Reaction: NADH (MNXM10) + Unknown (MNXM1104963) = 5beta-Cholane-3alpha,7alpha,12alpha,24-tetrol (MNXM732912) + NAD(+) (MNXM8)
Not balanced or not checked.
Compounds:
- NADH (MNXM10; chebi:57945), C21H27N7O14P2, charge -2, SMILES NC(=O)C1=CN([C@@H]2O[C@H](COP(=O)([O-])OP(=O)([O-])OC[C@H]3O[C@@H](N4C=NC5=C4N=CN=C5N)[C@H](O)[C@@H]3O)[C@@H](O)[C@H]2O)C=CC1
- Unknown (MNXM1104963; sabiorkM:7)
- 5beta-Cholane-3alpha,7alpha,12alpha,24-tetrol (MNXM732912; chebi:168625), C24H42O4, charge 0, SMILES C[C@H](CCCO)[C@H]1CC[C@H]2[C@@H]3[C@H](O)C[C@@H]4C[C@H](O)CC[C@]4(C)[C@H]3C[C@H](O)[C@]12C
- NAD(+) (MNXM8; chebi:57540), C21H26N7O14P2, charge -1, SMILES NC(=O)C1=CC=C[N+]([C@@H]2O[C@H](COP(=O)([O-])OP(=O)([O-])OC[C@H]3O[C@@H](N4C=NC5=C4N=CN=C5N)[C@H](O)[C@@H]3O)[C@@H](O)[C@H]2O)=C1
EC numbers: 1.1.1.1 (alcohol dehydrogenase)

The same reaction in each source database:
- SABIO-RK 12753: NAD+ + 5beta-cholane-3alpha,7alpha,12alpha,24-tetrol = Unknown + NADH + H+
